Relations of Homo sapiens MIR4722 in Comparative Toxicogenomics Database, through Pathway Commons

MIR4722 is affected by valproic acid [PMID 29501571].